# BirA regulon

Organism: Salmonella typhimurium LT2
Source: RegPrecise 3
Regulator type: Transcription factor
Regulation mode: repressor
Size: 5 genes in 2 operons
Method: comparative genomics reconstruction; positions are relative to the first gene's start codon

Regulated operons:
Operon bioA
  Site: TCGTAAACC-(16)-GGTTTACAA at -41 (score 9.1)
  bioA (STM0793): Adenosylmethionine-8-amino-7-oxononanoate aminotransferase (EC 2.6.1.62)
Operon bioB-bioF-bioC-bioD
  Site: TTGTAAACC-(16)-GGTTTACGA at -79 (score 9.1)
  bioB (STM0794): Biotin synthase (EC 2.8.1.6)
  bioF (STM0795): 8-amino-7-oxononanoate synthase (EC 2.3.1.47)
  bioC (STM0796): Biotin synthesis protein bioC
  bioD (STM0797): Dethiobiotin synthetase (EC 6.3.3.3)

Biological process: Biotin biosynthesis
Effector: Biotin
Regulator family: BirA
Regulator locus tag: STM4138
Regulog: BirA - Enterobacteriales
